glycerol-3-phosphate shuttle

Organism: Arabidopsis thaliana
Source: AraCyc PMN 17

Identifier: PWY-6118
Pathway class: Generation of Precursor Metabolite and Energy
Linked pathways: glycerone phosphate -> glycolysis I (from glucose 6-phosphate)
References: PMID 18599644, 16415206, 16661409

Summary:
Supporting evidence for this pathway in Arabidopsis thaliana col: This pathway is on the list of Accept-If-Predicted Pathways (AIPP) generated for the COMET project, which includes pathways that are present widely throughout the plant kingdom. The AIPP list contains pathways that are automatically accepted if they are predicted for any plant species database. However, AIPP pathways are not automatically imported into databases if they are not predicted by the Pathologic program. Summary from MetaCyc: The rates of oxidation and reduction of NAD and NADH must be balanced for the continuation of both catabolism and anabolism. NADH, produced in the cytosol during glycolysis, need to be oxidized to NAD+. The net NADH oxidation process in the cell occurs primarily via mitochondrial respiration. However, NADH cannot traverse the inner mitochondrial membrane [PMID 16661409]. Therefore, cytosolic reducing equivalents must be transferred to the mitochondria through metabolite shuttles that operate between the two compartments. One such shuttle is the glycerol-3-phosphate shuttle (G3P shuttle). This shuttle involves the combined actions of a cytoplasmic glycerol-3-phosphate dehydrogenase (NAD+) (EC 1.1.1.8) and a FAD-dependent mitochondrial glycerol-3-phosphate dehydrogenase (EC 1.1.5.3). The cytosolic enzyme consumes NADH during the conversion of glycerone phosphate to sn-glycerol 3-phosphate, which can pass through the permeable mitochondrial outer membrane. sn-glycerol 3-phosphate is then reoxidized to glycerone phosphate at the outer surface of the inner mitochondrial membrane by the mitochondrial FAD-dependent enzyme, which donates the electrons to the mitochondrial quinone pool. The glycerone phosphate is subsequently channeled back to the cytosol. The shuttle operates in yeast [PMID 9171333, 9559543], animals and plants [PMID 16415206].

Reactions in order:
1. glycerone phosphate + NADH + H+ => sn-glycerol 3-phosphate + NAD+ (EC 1.1.1.8; 1.1.1.8-RXN)
   enzyme: glycerol-3-phosphate dehydrogenase (NAD(+)), encoded by AT3G07690
   enzyme: glycerol-3-phosphate dehydrogenase (NAD+), encoded by SFD1 (AT2G40690); located in chloroplast membrane
   enzyme: glycerol-3-phosphate dehydrogenase (NAD-dependent), encoded by AT2G41540; evidence: PMID 16415206. Note: A glycerol-3-P dehydrogenase (GPDH) cDNA was cloned from Arabidopsis in a complementation screening using an E. coli GPDH mutant. The cDNA was found to be encoded by At2G41540. T-DNA insertion mutants in this Arabidopsis gene (At2G41540, GPDHc1) was subsequently identified and characterized. Total cellular NAD-dependent GPDH activity was found reduced in the mutants, whereas no reduction of the enzyme activity was detected in any other subcellular compartments, indicating a cytosolic localization of the enzyme. Since the NAD-dependent GPDH reaction consumes NADH and regenerates NAD+, At2G41540 mutants, with the corresponding enzymatic activity blocked, exhibited increased NADH/NAD+ ratios compared with wild type plants, indicating a clear role of the NAD-dependent GPDH in maintaining cellular NADH/NAD+ homeostasis.
   enzyme: glycerol-3-phosphate dehydrogenase (NAD+), encoded by AT2G41540; evidence: PMID 16415206. Note: A glycerol-3-P dehydrogenase (GPDH) cDNA was cloned from Arabidopsis in a complementation screening using an E. coli GPDH mutant. The cDNA was found to be encoded by At2G41540. T-DNA insertion mutants in this Arabidopsis gene (At2G41540, GPDHc1) was subsequently identified and characterized. Total cellular NAD-dependent GPDH activity was found reduced in the mutants, whereas no reduction of the enzyme activity was detected in any other subcellular compartments, indicating a cytosolic localization of the enzyme. Since the NAD-dependent GPDH reaction consumes NADH and regenerates NAD+, At2G41540 mutants, with the corresponding enzymatic activity blocked, exhibited increased NADH/NAD+ ratios compared with wild type plants, indicating a clear role of the NAD-dependent GPDH in maintaining cellular NADH/NAD+ homeostasis.
   enzyme: glycerol-3-phosphate dehydrogenase (NAD+), encoded by GPDHp (AT5G40610); located in chloroplast. Note: GPDHp is one of the plastidic glycerol-3-phosphate dehydrogenases found in Arabidopsis thaliana. Its enzyme activity was confirmed through complementation of the gpsA mutant from E.coli and from in vitro enzymatic analyses. The N-terminal 55 amino acids of this protein were sufficient to direct a GFP fusion protein to the chloroplasts in mesophyll protoplasts.
   follows step 2
2. an electron-transfer quinone + sn-glycerol 3-phosphate [in] => an electron-transfer quinol + glycerone phosphate [in] (EC 1.1.5.3; RXN-15745)
   enzyme: glycerol-3-phosphate dehydrogenase, encoded by SDP6 (AT3G10370); located in mitochondrion; evidence: PMID 12586344. Note: SDP6 is a mitochondrial form of glycerol-3-phosphate dehydrogenase that is used to oxidize glycerol-3-phosphate to DHAP and to use the electrons to reduce the mitochondrial ubiquinone pool. The highest gene expression was detected in germinating seeds consistent with its role in storage lipid catabolism and glycerol dissimilation.

Genes (5): AT3G07690, GLY1, GPDHC1, GPDHp, SDP6
